Organism: Homo sapiens
Category: Metabolite Pathway / Drug Action

Compounds and other labels in the diagram:
Telbivudine

Pathway: Telbivudine Drug Metabolism Action Pathway (SMP0143680, PW145348)